CG5278, CG5278 gene product from transcript CG5278-RA (Drosophila melanogaster)
============================================================

Lipid-related gene in the LIPID MAPS Proteome Database (LMP008915). Gene ID 42658. UniProt Q9VCY6.

Synonyms: Dmel\CG5278
Map Location: 94B4-94B4
Catalytic Activity: A very-long-chain acyl-CoA + malonyl-CoA = CoA + a very-long-chain 3-oxoacyl-CoA + CO(2).
Similarity: Belongs to the ELO family.
GO function: fatty acid elongase activity (ISS)
GO process: fatty acid elongation (ISS)
GO component: integral component of membrane (IEA)
Domains: ELO family